# NrdR regulon

Organism: Saccharophagus degradans 2-40
Source: RegPrecise 3
Regulator type: Transcription factor
Regulation mode: repressor
Size: 3 genes in 2 operons
Method: comparative genomics reconstruction; positions are relative to the first gene's start codon

Regulated operons:
Operon nrdA-nrdB
  Sites: CCGCATTATCTTGTAT at -451 (score 3.7); CCCCCATATATGGTGT at -420 (score 5); CCACTATATATAGTGG at -188 (score 5.4)
  nrdA (Sde_2458): Ribonucleotide reductase of class Ia (aerobic), alpha subunit (EC 1.17.4.1)
  nrdB (Sde_2459): Ribonucleotide reductase of class Ia (aerobic), beta subunit (EC 1.17.4.1)
Operon nrdB
  Sites: CACCTATATATAGTGG at -63 (score 4.8); CAACCACATATAGTTA at -32 (score 4.4)
  nrdB (Sde_3460): Ribonucleotide reductase of class Ia (aerobic), beta subunit (EC 1.17.4.1)

Biological process: Deoxyribonucleotide biosynthesis
Effector: Deoxyribonucleotides
Regulator family: NrdR
Regulator locus tag: Sde_3459
Regulog: NrdR - Oceanospirillales/Alteromonadales
